Organism: Homo sapiens
Source: CORUM
Cell line: HEK293 cells
Purification: coimmunoprecipitation
Reference: PMID 23955340

Subunits (2):
- CEP164 (centrosomal protein 164): Centrosomal protein of 164 kDa
- DZIP1 (DAZ interacting zinc finger protein 1): Cilium assembly protein DZIP1

Complex: CEP164-DZIP1 complex
Functions: smoothened signaling pathway; intraciliary transport; cilium assembly
